Organism: Maricaulis maris (strain MCS10) (Caulobacter maris)

Sub-pathway: dUMP from dCTP (dUTP route)
Step 2 of 2: Deoxyuridine 5'-triphosphate nucleotidohydrolase, gene dut (Mmar10_3068), UniProt Q0AK44, EC 3.6.1.23
  dUTP + H2O = dUMP + diphosphate + H(+) [RHEA:10248]
  Cofactors: Mg(2+)
  Function: This enzyme is involved in nucleotide metabolism: it produces dUMP, the immediate precursor of thymidine nucleotides and it decreases the intracellular concentration of dUTP so that uracil cannot be incorporated into DNA.
  Evidence for the pathway: by sequence model

Pathway: dUMP biosynthesis (pyrimidine metabolism) in Maricaulis maris (strain MCS10) (Caulobacter maris).
